Diagram of signal pathways and molecules participating in the preservation of the pluripotency state and reprogramming
Adult Neural Stem Cells: Basic Research and Production Strategies for Neurorestorative Therapy. E. M. Samoilova, et al. Stem Cells Int. 2018;2018:4835491. PMC5901847, F1

A diagram of signal pathways and molecules participating in the preservation of the pluripotency state and reprogramming. Modulation of some signal pathways provides preservation/return of the pluripotent state of the cell. Activation of the Notch, JAK/STAT, PI3K/Akt, Wnt, and hedgehog signal pathways upregulates expression of the pluripotency genes, the genes which shift the cell cycle towards S-phase and directly or indirectly block the apoptosis system, while complete or incomplete inhibition of the TGF-b and MAPK/ERK signal pathways removes the block from transcription of some transcription factors of pluripotency and prevents activation of the apoptosis system. In the diagram, each signal pathway and all its effects are labeled with an individual color, activating and inhibiting effects are marked. Cyan arrows point the signal conduction from FGFs via different signal pathways. Black arrows point a synergic effect of transcription factors on each other. Blue arrows show the effect of transcription factors on other genes and systems (e.g., on the apoptosis system) and interaction with protein complexes (e.g., proteins of the Polycomb system and NuRD). Small molecules are marked with the red font. Green arrows show the activating effect of small molecules, and red arrows show the inhibiting effect of the small molecules. P: phosphorylation; М: methylation; А: acetylation.

Possible Homo sapiens genes, matched automatically to the figure's text: AR, CTNNB1, EGF, LIF, GRB2, SAG, APC, SUFU, CASP9, BAD, SOX2, SET, SMO
